superpathway of purine deoxyribonucleosides degradation

Source: MetaCyc pathway diagram

Identifier: PWY0-1297

Processes:
1. phosphate + 2'-deoxyguanosine <=> 2-deoxy-α-D-ribose 1-phosphate + guanine
   catalysed by: DeoD (inhibited by adenosine); PNP
2. 2-deoxy-α-D-ribose 1-phosphate + adenine <=> phosphate + 2'-deoxyadenosine
   catalysed by: DeoD
3. H2O + 2'-deoxyadenosine + H+ => ammonium + 2'-deoxyinosine
   catalysed by: Add; adenosine deaminase
4. phosphate + 2'-deoxyinosine <=> 2-deoxy-α-D-ribose 1-phosphate + hypoxanthine
   catalysed by: PNP; DeoD
5. 2-deoxy-α-D-ribose 1-phosphate <=> 2-deoxy-D-ribose 5-phosphate
   catalysed by: DeoB (needs or is activated by α-D-ribose 1,5-bisphosphate, Mn2+, β-glucose 1,6-bisphosphate) (inhibited by Ca2+, phosphate, Fe3+, Cd2+, Zn2+, Fe2+, sulfate, Cu2+); PGM 2
6. 2-deoxy-D-ribose 5-phosphate <=> acetaldehyde + D-glyceraldehyde 3-phosphate
   catalysed by: DeoC (inhibited by 1-propanal, chloral hydrate, 1-octanol); DeoC
7. coenzyme A + NAD+ + acetaldehyde <=> acetyl-CoA + H+ + NADH
   catalysed by: aldehyde dehydrogenase; MhpF; TodI; AdhE; DmpF; 133318 [chloroplast]; acetaldehyde dehydrogenase; AdhE (needs or is activated by Fe2+, 3-pyridinecarboxaldehyde adenine dinucleotide, NAD+, a thiol) (inhibited by guaiacol, benzaldehyde, ADP-D-ribose, AMP); CmtH; EutE
